KLF4 (KLF transcription factor 4) (part 1 of 2)
Homo sapiens, CollecTRI2

Regulator class: DNA-binding transcription factor
Content: signed links from curated resources and from text mining of abstracts (ExTRI2); counts in brackets are statements of an increase or a decrease

Activated targets (259):
- ABCG2: ExTRI2; PMID 28920531
- ACADL: ExTRI2; PMID 36624473
- ADAM17: ExTRI2 (2 up, 0 down); PMID 36881291
- AGRP: ExTRI2, NTNU Curated (7 up, 0 down); PMID 20980461, 24944903, 19059445, 38145289
- ALDH1A1: ExTRI2 (2 up, 0 down); PMID 37396570, 36504325
- ALDH3A1: ExTRI2 (2 up, 0 down); PMID 18469187
- ALOX15: ExTRI2; PMID 24076321
- ALPI: ExTRI2, TRRUST (10 up, 0 down); PMID 12919939, 14675715
- ALPL: NTNU Curated; PMID 23558921
- ANXA1 (annexin A1): ExTRI2; PMID 36963399
- APOE (apolipoprotein E): ExTRI2 (4 up, 0 down); PMID 26546821
- AR: ExTRI2 (2 up, 0 down); PMID 27991915
- ARFGEF1: ExTRI2 (2 up, 0 down); PMID 35090882
- ARG1: ExTRI2; PMID 32967761
- ARPC5: ExTRI2 (3 up, 0 down); PMID 36881291
- ASS1 (argininosuccinate synthase 1): ExTRI2, GOA (3 up, 0 down); PMID 22430140
- ATF3: ExTRI2, TRRUST, NTNU Curated, DoRothEA_A (4 up, 0 down); PMID 21205742
- ATG5: ExTRI2 (4 up, 0 down); PMID 35761172, 36621906
- ATG7: ExTRI2; PMID 25944097
- ATOH7: ExTRI2; PMID 31405994
- ATXN1: ExTRI2; PMID 27834190
- BCL2: ExTRI2 (5 up, 4 down); PMID 30587813, 25644173, 20401760, 29997611, 23317647, 23162646, 22985515, 33410342 and 1 more
- BDKRB2: ExTRI2, TRRUST, NTNU Curated; PMID 15632413
- BECN1: ExTRI2; PMID 36621906
- BGLAP: ExTRI2; PMID 22206865
- BIK: ExTRI2 (3 up, 0 down); PMID 30176890, 37349742
- BIRC3 (baculoviral IAP repeat containing 3): ExTRI2, NTNU Curated (3 up, 0 down); PMID 12919939, 37243389
- BLK: ExTRI2; PMID 30058478
- BMP4: ExTRI2; PMID 35637963
- BMP6: ExTRI2; PMID 26612856
- BMPR2: ExTRI2; PMID 36252121, 35999210
- BNIP3: ExTRI2 (2 up, 0 down); PMID 31839365
- CALML5: ExTRI2 (2 up, 0 down); PMID 33997976
- CASP1: ExTRI2; PMID 36799547
- CCL24: ExTRI2 (2 up, 0 down); PMID 38014489
- CD14: ExTRI2, TRRUST (2 up, 0 down); PMID 17762869
- CD34: ExTRI2 (2 up, 0 down); PMID 22835519, 28717251
- CD55: ExTRI2, GEREDB, NTNU Curated (7 up, 0 down); PMID 18435741, 35483525, 35738827
- CD81: ExTRI2 (2 up, 0 down); PMID 32350244
- CD9: ExTRI2 (2 up, 0 down); PMID 32350244
- CDH1: ExTRI2, TRRUST, NTNU Curated, Pavlidis2021, DoRothEA_A (33 up, 9 down); PMID 22407433, 23376074, 22854048, 20356845, 23451207, 21746878, 29212199, 31653828 and 23 more
- CDH3: ExTRI2 (3 up, 0 down); PMID 31182916
- CDHR5: ExTRI2; PMID 29794245
- CDKN1A: ExTRI2, HTRI, TRRUST, NTNU Curated, DoRothEA_A (50 up, 6 down); PMID 21652709, 18645021, 19737957, 21132436, 21224073, 22750490, 10749849, 18483411 and 32 more
- CDKN1B: ExTRI2, TRRUST, NTNU Curated (14 up, 2 down); PMID 22170594, 18559508, 21763782, 22017667, 18314491, 12087069, 21685331, 27323810 and 2 more
- CDKN1C: ExTRI2, TRRUST (5 up, 1 down); PMID 19544095, 22017667, 30792202
- CDX2: ExTRI2, TRRUST (2 up, 0 down); PMID 23202735, 28460480, 27693253
- CEACAM5: ExTRI2; PMID 36937440
- CEBPB: ExTRI2, NTNU Curated (6 up, 4 down); PMID 18396140, 34421986, 29864940, 26451280
- CH25H (cholesterol 25-hydroxylase): ExTRI2 (3 up, 0 down); PMID 28794002, 34643375
- CLDN5: ExTRI2 (7 up, 1 down); PMID 28888043, 26356851, 24318462, 36939367, 30568162
- CLMP: ExTRI2, GEREDB, NTNU Curated (5 up, 0 down); PMID 17620326
- COL1A1 (collagen type I alpha 1 chain): ExTRI2; PMID 37128911
- COL2A1: ExTRI2 (2 up, 0 down); PMID 34891002, 35534137
- COL8A1: ExTRI2, NTNU Curated (2 up, 0 down); PMID 19168440
- CRYAB: ExTRI2 (2 up, 0 down); PMID 27105535
- CSF3: ExTRI2; PMID 20816834
- CSRP2: ExTRI2 (2 up, 0 down); PMID 36414118
- CXCL6: ExTRI2; PMID 20816834
- CYTL1: ExTRI2; PMID 37128911
- DCTN6: ExTRI2 (5 up, 0 down); PMID 18314491, 22170594, 30786277
- DLK2: ExTRI2, NTNU Curated (4 up, 0 down); PMID 22306741
- DMP1: ExTRI2, NTNU Curated (10 up, 0 down); PMID 23558921, 31112333, 23430263, 25138274, 21689550
- DSG1: ExTRI2 (5 up, 0 down); PMID 35168889, 21051695
- DSP: ExTRI2; PMID 21051695
- DSPP: ExTRI2, NTNU Curated (6 up, 0 down); PMID 23430263, 23558921, 25138274, 21689550
- E2F2: ExTRI2; PMID 28084302
- EEF1A2 (eukaryotic translation elongation factor 1 alpha 2): ExTRI2; PMID 36470917
- EGFR (epidermal growth factor receptor): ExTRI2 (3 up, 4 down); PMID 31465134, 32552913, 35131381
- EPCAM: ExTRI2, NTNU Curated (4 up, 0 down); PMID 20064925, 32408542
- ERG: ExTRI2; PMID 36252121
- EZH2 (enhancer of zeste 2 polycomb repressive complex 2 subunit): ExTRI2; PMID 25501223
- FOS: ExTRI2; PMID 32789565
- FSD1L: ExTRI2; PMID 27991915
- GADD45B: ExTRI2; PMID 22017667
- GATA4: ExTRI2; PMID 20439457
- GBA1: ExTRI2; PMID 38203497
- GCKR: ExTRI2; PMID 34001623
- GHRL: NTNU Curated (5 up, 0 down); PMID 19327128
- GJA1: ExTRI2; PMID 26053033
- GJA5 (gap junction protein alpha 5): ExTRI2 (2 up, 0 down); PMID 30809154
- GPA33: ExTRI2, HTRI, TRRUST, GEREDB, NTNU Curated, DoRothEA_A (9 up, 0 down); PMID 19551868, 12853980
- GPER1: ExTRI2 (3 up, 0 down); PMID 37506161
- GRHL1: ExTRI2; PMID 34570823
- GRHL3: ExTRI2; PMID 34570823
- GSTA4: ExTRI2; PMID 31839365
- HADHB: ExTRI2; PMID 36518312
- HBB: ExTRI2; PMID 28181495
- HDAC1: ExTRI2; PMID 33596966
- HEPHL1 (hephaestin like 1): ExTRI2 (2 up, 0 down); PMID 28179525, 34748616
- HES1: ExTRI2; PMID 19281767
- HLA-DRB4: ExTRI2; PMID 36661504
- HMGB1: ExTRI2, NTNU Curated (5 up, 1 down); PMID 18197146, 30716337, 26676883, 36347300, 30214576
- HSP90AA1: ExTRI2, GEREDB (3 up, 0 down); PMID 19669938
- HSP90AB1: ExTRI2, NTNU Curated (4 up, 0 down); PMID 19669938
- HSPA4: ExTRI2; PMID 35219646
- HSPA8: ExTRI2, TRRUST, SIGNOR, NTNU Curated (8 up, 0 down); PMID 18379898
- IAPP: NTNU Curated (5 up, 0 down); PMID 12919939, 14675715
- IFITM5: ExTRI2; PMID 28040064
- IGF2: ExTRI2; PMID 29017567
- IL10: ExTRI2, NTNU Curated (6 up, 2 down); PMID 17719562, 22653776, 18197146, 29926320, 32967761, 33613460, 34589087
- IL17A: ExTRI2, CytReg, NTNU Curated (4 up, 0 down); PMID 21076063, 21685331
- IL17RA (interleukin 17 receptor A): ExTRI2 (2 up, 0 down); PMID 31881336
- IL18: ExTRI2; PMID 36799547
- IL1A (interleukin 1 alpha): ExTRI2; PMID 20816834
- IL1B: ExTRI2, TRRUST, CytReg, NTNU Curated (8 up, 3 down); PMID 22449968, 29997611, 26018498, 34440860, 30807577, 36799547, 23895397, 32967761
- IL36A: ExTRI2 (6 up, 0 down); PMID 30404815
- IL38: ExTRI2; PMID 35961432
- IL4: ExTRI2; PMID 29563175
- IL6: ExTRI2, TRRUST, CytReg, NTNU Curated (12 up, 4 down); PMID 23846700, 27413250, 29997611, 35046941, 29203245, 34440860, 29926320, 20946687 and 2 more
- INS: ExTRI2; PMID 26457418
- ITCH: ExTRI2; PMID 32647339
- ITGB4: ExTRI2; PMID 30658712
- ITPR3: ExTRI2 (4 up, 0 down); PMID 30917677
- IVL (involucrin): ExTRI2, TRRUST, NTNU Curated (7 up, 0 down); PMID 23599428, 35961432
- KL: ExTRI2 (3 up, 0 down); PMID 37549487
- KLF4: NTNU Curated (3 up, 0 down); PMID 12087155, 22337869, 22854048
- KLF8: ExTRI2; PMID 28066139
- KPNA2 (karyopherin subunit alpha 2): ExTRI2, NTNU Curated (3 up, 0 down); PMID 21664354
- KRT10: ExTRI2; PMID 35961432
- KRT12: ExTRI2 (2 up, 1 down); PMID 26899008, 31538102, 28549095
- KRT13: ExTRI2 (2 up, 0 down); PMID 25851906, 26550172
- KRT14: ExTRI2 (2 up, 0 down); PMID 31538102
- KRT19: ExTRI2, TRRUST (2 up, 0 down); PMID 10859317, 32408542, 11375953, 19551868
- KRT4: ExTRI2, GEREDB, NTNU Curated (3 up, 0 down); PMID 14647409, 10802067, 9553140, 19751731
- KRT72: ExTRI2; PMID 26550172
- KRT90P (keratin 90, pseudogene): ExTRI2 (3 up, 0 down); PMID 20331458
- LAMA3: TRRUST, GEREDB, NTNU Curated, DoRothEA_A (3 up, 0 down); PMID 11551969
- LAMA4: ExTRI2; PMID 36539799
- LAMC1: ExTRI2, NTNU Curated (6 up, 0 down); PMID 12034813
- LEFTY1: ExTRI2, NTNU Curated, Pavlidis2021 (6 up, 0 down); PMID 16954384, 24161396
- LGALS3: ExTRI2; PMID 34373714, 25218589
- LGR5: ExTRI2; PMID 32408542
- LHX2: ExTRI2; PMID 29105400
- LIN28A: ExTRI2; PMID 22308265
- LMO7: ExTRI2; PMID 30058478
- LPO (lactoperoxidase): ExTRI2; PMID 24204315
- MAGT1: ExTRI2; PMID 19751731
- MDM2: ExTRI2; PMID 17659301
- MEF2A: ExTRI2; PMID 23045286
- MERTK: ExTRI2 (4 up, 0 down); PMID 37615937, 37220181
- MFN2: ExTRI2, NTNU Curated (12 up, 0 down); PMID 20711222, 36781680
- MGLL (monoglyceride lipase): ExTRI2 (3 up, 0 down); PMID 30034939, 37168342
- MICA: ExTRI2 (2 up, 0 down); PMID 37143070
- MIR150: ExTRI2; PMID 26644403
- MIR183: ExTRI2 (2 up, 0 down); PMID 28849150
- MIR200A: ExTRI2; PMID 26341629
- MIR200B: ExTRI2 (3 up, 0 down); PMID 28849150, 27102441
- MIR203A (microRNA 203a): ExTRI2; PMID 27531889
- MIR206: ExTRI2 (2 up, 1 down); PMID 26053033, 25202123, 34706869
- MIR3713 (microRNA 3713): ExTRI2; PMID 21624813
- MIR506 (microRNA 506): ExTRI2; PMID 27102441
- MIR544A (microRNA 544a): ExTRI2; PMID 26269755
- MRC1 (mannose receptor C-type 1): ExTRI2 (2 up, 0 down); PMID 38014489
- MSI1: ExTRI2; PMID 33110120
- MUC5AC: ExTRI2; PMID 23293291
- MYOD1: ExTRI2; PMID 23045286
- NANOG: ExTRI2, TRRUST, TFactS, NTNU Curated, Pavlidis2021, DoRothEA_A (13 up, 4 down); PMID 19522013, 20071344, 19816951, 23000426, 19447925, 34552088, 23132827, 29526737 and 4 more
- NDRG2: ExTRI2 (2 up, 0 down); PMID 28656310, 25889839
- NFE2L2: ExTRI2; PMID 37441941
- NLRP3: ExTRI2 (4 up, 0 down); PMID 36799547, 37078289
- NOS2: ExTRI2, GEREDB (9 up, 1 down); PMID 16169848, 20946687, 28744810, 25675838, 28558034, 32967761
- NOS3: ExTRI2, GOA, GEREDB (13 up, 1 down); PMID 22430140, 17339326, 24261709, 24797675, 24156273, 30917677, 30076931, 19858207 and 3 more
- NOX1: ExTRI2; PMID 33914863
- NPNT: SIGNOR (2 up, 0 down); PMID 23612709
- NR1H3: ExTRI2 (2 up, 0 down); PMID 28794002
- NR1I2: ExTRI2; PMID 30193838
- NUCB2: ExTRI2 (3 up, 0 down); PMID 30055641, 34876187
- OCLN: ExTRI2 (4 up, 2 down); PMID 24261709, 24318462, 26356851, 36939367, 30568162
- OIP5: ExTRI2; PMID 29728583
- ONECUT1: ExTRI2 (3 up, 0 down); PMID 26338995
- PALS1: ExTRI2 (2 up, 0 down); PMID 32396634
- PARD3: ExTRI2; PMID 32396634
- PDCD4: ExTRI2; PMID 26053033
- PFKFB3: ExTRI2 (2 up, 0 down); PMID 36470917
- PFKP: ExTRI2, TRRUST, NTNU Curated, DoRothEA_A (8 up, 0 down); PMID 21586797
- PIK3CA: ExTRI2; PMID 30108202
- PLAUR: ExTRI2, NTNU Curated (6 up, 0 down); PMID 15031282, 37834299
- PMAIP1: ExTRI2 (3 up, 0 down); PMID 33918002
- POU5F1: ExTRI2, GEREDB (10 up, 1 down); PMID 20689077, 23272250, 20734354, 23747203, 15358627, 34117345, 27183216, 24892478 and 4 more
- PPARA: ExTRI2; PMID 37152000, 36624473
- PRG4: ExTRI2; PMID 35534137
- PRMT7: ExTRI2; PMID 27625395
- PROM1: ExTRI2; PMID 32408542
- PSG5: ExTRI2, NTNU Curated (3 up, 0 down); PMID 16563348
- PTGDR: ExTRI2; PMID 29728583
- PTGES: ExTRI2; PMID 33494773
- PTGES2: ExTRI2; PMID 33494773
- PTGIS: ExTRI2; PMID 24156273
- PTGS2: ExTRI2, GEREDB, NTNU Curated (6 up, 0 down); PMID 20946687, 23895397, 28189744
- RARG: ExTRI2; PMID 19197145
- RHOF: ExTRI2 (2 up, 0 down); PMID 30998758
- RICTOR: ExTRI2 (2 up, 0 down); PMID 35982899
- RNF223: ExTRI2 (3 up, 0 down); PMID 34722520
- RPTN: ExTRI2; PMID 11923212
- RXRA: ExTRI2; PMID 19197145
- S100A14: ExTRI2 (2 up, 0 down); PMID 24532790
- SALL4 (spalt like transcription factor 4): ExTRI2; PMID 30097516
- SAMHD1: ExTRI2 (3 up, 0 down); PMID 35670736
- SCARB1: ExTRI2, NTNU Curated (3 up, 0 down); PMID 20718868
- SCD: ExTRI2; PMID 37229823
- SCN2A: ExTRI2, TRRUST (4 up, 0 down); PMID 20331458, 28825355
- SCRIB (scribble planar cell polarity protein): ExTRI2; PMID 32396634
- SIRT3 (sirtuin 3): ExTRI2 (2 up, 0 down); PMID 36624473
- SIRT4: ExTRI2 (2 up, 0 down); PMID 30952833
- SLC19A2: ExTRI2, NTNU Curated (2 up, 0 down); PMID 12900388, 34998824
- SLC39A4: ExTRI2, NTNU Curated (3 up, 0 down); PMID 19147802, 23013362
- SLC44A4 (solute carrier family 44 member 4): ExTRI2; PMID 34998824
- SLC46A1: ExTRI2, NTNU Curated (4 up, 0 down); PMID 23313509, 28720846
- SLC4A7: ExTRI2, NTNU Curated (4 up, 0 down); PMID 24088818
- SLC5A6: ExTRI2, NTNU Curated (2 up, 0 down); PMID 16959947, 17135299, 25214397, 34077272
- SLC7A11: ExTRI2 (3 up, 0 down); PMID 34040532
- SLC7A9: ExTRI2; PMID 37375564
- SLURP1: ExTRI2 (3 up, 0 down); PMID 23139280, 26670825
- SMAD7: ExTRI2 (7 up, 1 down); PMID 28192402, 30786277, 31284949
- SNHG1: ExTRI2 (2 up, 0 down); PMID 37243389
- SOCS3: ExTRI2 (2 up, 0 down); PMID 22685291
- SOD2: ExTRI2; PMID 21484412
- SOST: ExTRI2 (2 up, 0 down); PMID 26851122
- SOX1: ExTRI2; PMID 26553868
- SOX5: ExTRI2 (2 up, 0 down); PMID 29890823
- SOX9: ExTRI2; PMID 34891002
- SP7: ExTRI2; PMID 31112333
- SQSTM1 (sequestosome 1): ExTRI2; PMID 26109433
- SREBF1: ExTRI2; PMID 37229823
- SREBF2: ExTRI2; PMID 37229823
- ST6GALNAC1: ExTRI2; PMID 25860962
- STAT1: ExTRI2 (3 up, 0 down); PMID 35748767
- STAT3 (signal transducer and activator of transcription 3): ExTRI2 (3 up, 1 down); PMID 32789565, 36347300, 26202084, 35728661
- STAT5A (signal transducer and activator of transcription 5A): ExTRI2 (2 up, 0 down); PMID 36948613
- TACSTD2: ExTRI2; PMID 30639212
- TBX3: ExTRI2; PMID 21681859
- TCL1A: ExTRI2; PMID 28262547
- TERT: ExTRI2, GOA, GEREDB (9 up, 3 down); PMID 22723415, 20629177, 35508454, 35506324, 28985359, 34789002, 37502944, 22308265 and 1 more
- TET1: ExTRI2; PMID 32017451
- TGFB1: ExTRI2, NTNU Curated (7 up, 2 down); PMID 23646205, 37179359, 36425528, 31538102, 31830379, 23045286, 32967761, 34891002 and 2 more
- TGM2: ExTRI2 (2 up, 0 down); PMID 38014489
- THBD: ExTRI2, TRRUST, SIGNOR, GEREDB, DoRothEA_A (8 up, 0 down); PMID 19661484, 17339326, 29940355, 24797675
- TIMP3: ExTRI2; PMID 31748695
- TJP1: ExTRI2 (4 up, 1 down); PMID 24318462, 26356851, 25892014, 36939367, 30568162
- TKT: ExTRI2, NTNU Curated (3 up, 0 down); PMID 18469187
- TNF: ExTRI2, SIGNOR (4 up, 3 down); PMID 22378047, 26018498, 20816834, 30807577, 20946687, 35592698, 33613460, 31337692
- TNFRSF10B: ExTRI2; PMID 36661504
- TNFRSF11B: ExTRI2 (2 up, 0 down); PMID 37128911, 36584722
- TNXB: ExTRI2; PMID 35443807
- TP53: ExTRI2, TRRUST, SIGNOR, NTNU Curated (10 up, 12 down); PMID 21132436, 17308127, 18511453, 16244670, 17659301, 12087069, 32789565, 26729194 and 3 more
- TRAF6: ExTRI2; PMID 31281496
- TRH: ExTRI2, NTNU Curated; PMID 21182892
- TRIM29 (tripartite motif containing 29): ExTRI2 (2 up, 0 down); PMID 34485714
- TSIX (TSIX transcript, XIST antisense RNA): ExTRI2; PMID 21085182
- TSLP: ExTRI2; PMID 28867182
- TXNIP: ExTRI2 (4 up, 0 down); PMID 37295029
- UGDH: ExTRI2 (2 up, 0 down); PMID 29479058
- USP17L2: ExTRI2; PMID 35383144
- VEGFA: ExTRI2, TRRUST, GOA, NTNU Curated (12 up, 6 down); PMID 23926105, 23451207, 26075898, 37908562, 27431648, 26214161, 34043589, 35733790 and 4 more
- WNT5A: ExTRI2 (2 up, 0 down); PMID 27184424
- YAP1 (Yes1 associated transcriptional regulator): ExTRI2 (4 up, 0 down); PMID 32647339, 35131381
- ZC3H12A: ExTRI2; PMID 29975947
- ZNF750: ExTRI2, TRRUST; PMID 25228645, 22364861

Repressed targets (184):
- TG: ExTRI2; PMID 28920531
- TGM1: ExTRI2; PMID 32467224
- MYC: ExTRI2, NTNU Curated (4 up, 4 down); PMID 17974960, 35131381, 23287475, 28278702, 16954505, 26644403, 30135075
- ITGB6: ExTRI2; PMID 34516901
- CTBP2: ExTRI2, NTNU Curated (1 up, 1 down); PMID 18831784
- EDN1: ExTRI2, NTNU Curated (1 up, 2 down); PMID 23451207, 24156273, 35282351, 36046789
- ACTG2 (actin gamma 2, smooth muscle): ExTRI2, NTNU Curated (1 up, 3 down); PMID 10954723, 16858008, 17659301
- PDGFRB: ExTRI2; PMID 19531492
- BMI1: ExTRI2 (1 up, 1 down); PMID 22170051, 25954999, 33828977
- STK33: ExTRI2 (1 up, 2 down); PMID 29367428
